CSNK1G1: pathway-derived functional interactions
Reactome functional interaction network. Organism: Homo sapiens.

- CSNK1G1 acts on [activation] AXIN1, DVL1, DVL2, DVL3, FOXO1, FZD5, GLI2, GSK3A, GSK3B, LRP6, SFN, TP53, WNT3A, YWHAB, YWHAE, YWHAG, YWHAH, YWHAQ, YWHAZ.
- CSNK1G1 is functionally linked, without direction, to [same reaction] PRKACA.